Curated chemical-gene interactions, Comparative Toxicogenomics Database
Organism: Homo sapiens

Interactions in context:
- the compound inhibits the reaction [SLC47A1 protein results in increased uptake of 1-Methyl-4-phenylpyridinium] (PMID 22419765)

Compound: tetrapentylammonium (MeSH C027435)
